A KEGG ortholog group

Pathways:
  Antigen processing and presentation (map04612)
  Graft-versus-host disease (map05332)

Diseases:
  HIV infection (H01563)

Functional classification:
  KEGG Orthology (KO) > Brite Hierarchies > Protein families: signaling and cellular processes > CD molecules
  CD molecules > Proteins

This ortholog is killer cell immunoglobulin-like receptor 3DL.
KEGG ortholog K07980
Symbol: KIR3DL, CD158

Genes in model organisms:
  Homo sapiens (human): 112268355, KIR3DL3, KIR3DL1, KIR3DL2, KIR3DS1
  Mus musculus (house mouse): Kir3dl2, Kir3dl1
  Rattus norvegicus (rat): Kir3dl1

Cross-references:
  GO: 0030109

References:
  Colonna M and Samaridis J. Cloning of immunoglobulin-superfamily members associated with HLA-C and HLA-B recognition by human natural killer cells. Science 268:405-8 (1995) PMID:7716543
  Campbell KS and Purdy AK. Structure/function of human killer cell immunoglobulin-like receptors: lessons from polymorphisms, evolution, crystal structures and mutations. Immunology 132:315-25 (2011) doi:10.1111/j.1365-2567.2010.03398.x
